Organism: Escherichia coli K-12 MG1655
Location: Cytoplasmic
General function: Involved in nucleotide binding
Specific function: Probably part of a binding-protein-dependent transport system yphDEF. Probably responsible for energy coupling to the transport system

## Reactions
ADP + Phosphate + 4 Hydrogen ion + Heme + Nickel(2+) + Iron chelate + Taurine + Molybdate + Magnesium + Fe3+ + Potassium + Polyamine + vitamin B12 + Sulfate + glycerol-3-phosphate + Phosphonate + D-Maltose <=> Adenosine triphosphate + 3 Hydrogen ion + Water (R00086; PMID 21988831)

## Gene Ontology
Function: adenyl nucleotide binding; adenyl ribonucleotide binding; ATP binding; ATPase activity; binding; catalytic activity; hydrolase activity; hydrolase activity, acting on acid anhydrides; hydrolase activity, acting on acid anhydrides, in phosphorus-containing anhydrides; nucleoside binding; nucleoside-triphosphatase activity; nucleotide binding; purine nucleoside binding; pyrophosphatase activity

## References
PMID 9278503, PMID 16738553, PMID 9205837

Protein: Uncharacterized ABC transporter ATP-binding protein yphE (yphE, b2547, UniProt P77509)